Coconut Oil (part 2 of 2)
Mesocricetus auratus, Comparative Toxicogenomics Database, MeSH D000074263

- geraniol inhibits the reaction [[Coconut Oil co-treated with Cholesterol, Dietary co-treated with Cholic Acid] results in increased lipid oxidation], in Heart (PMID 25381951, 26004525)
- geraniol inhibits the reaction [[Coconut Oil co-treated with Cholesterol, Dietary co-treated with Cholic Acid] results in increased lipid oxidation], in Aorta (PMID 25381951, 26004525)
- geraniol inhibits the reaction [[[Coconut Oil co-treated with Cholesterol, Dietary co-treated with Cholic Acid] results in increased lipid oxidation] which results in increased abundance of Lipid Peroxides], in Liver (PMID 25381951)
- geraniol inhibits the reaction [[[Coconut Oil co-treated with Cholesterol, Dietary co-treated with Cholic Acid] results in increased lipid oxidation] which results in increased abundance of Lipid Peroxides], in Heart (PMID 25381951)
- geraniol inhibits the reaction [[[Coconut Oil co-treated with Cholesterol, Dietary co-treated with Cholic Acid] results in increased lipid oxidation] which results in increased abundance of Lipid Peroxides], in Aorta (PMID 25381951)
- geraniol inhibits the reaction [[[Coconut Oil co-treated with Cholesterol, Dietary co-treated with Cholic Acid] results in increased lipid oxidation] which results in increased abundance of Thiobarbituric Acid Reactive Substances], in Liver (PMID 25381951, 26004525)
- geraniol inhibits the reaction [[[Coconut Oil co-treated with Cholesterol, Dietary co-treated with Cholic Acid] results in increased lipid oxidation] which results in increased abundance of Thiobarbituric Acid Reactive Substances], in Heart (PMID 25381951, 26004525)
- geraniol inhibits the reaction [[[Coconut Oil co-treated with Cholesterol, Dietary co-treated with Cholic Acid] results in increased lipid oxidation] which results in increased abundance of Thiobarbituric Acid Reactive Substances], in Aorta (PMID 25381951, 26004525)
- [Coconut Oil co-treated with Cholesterol, Dietary co-treated with Cholic Acid] results in increased negative regulation of glutathione peroxidase activity, in Liver (PMID 25381951)
- [Coconut Oil co-treated with Cholesterol, Dietary co-treated with Cholic Acid] results in increased negative regulation of glutathione peroxidase activity, in Heart (PMID 25381951)
- [Coconut Oil co-treated with Cholesterol, Dietary co-treated with Cholic Acid] results in increased negative regulation of glutathione peroxidase activity, in Aorta (PMID 25381951)
- geraniol inhibits the reaction [[Coconut Oil co-treated with Cholesterol, Dietary co-treated with Cholic Acid] results in increased negative regulation of glutathione peroxidase activity], in Liver (PMID 25381951)
- geraniol inhibits the reaction [[Coconut Oil co-treated with Cholesterol, Dietary co-treated with Cholic Acid] results in increased negative regulation of glutathione peroxidase activity], in Heart (PMID 25381951)
- geraniol inhibits the reaction [[Coconut Oil co-treated with Cholesterol, Dietary co-treated with Cholic Acid] results in increased negative regulation of glutathione peroxidase activity], in Aorta (PMID 25381951)
- [Coconut Oil co-treated with Cholesterol, Dietary co-treated with Cholic Acid] results in increased negative regulation of nitric oxide biosynthetic process, in Plasma (PMID 25381951)
- geraniol inhibits the reaction [[Coconut Oil co-treated with Cholesterol, Dietary co-treated with Cholic Acid] results in increased negative regulation of nitric oxide biosynthetic process], in Plasma (PMID 25381951)
- [Coconut Oil co-treated with Cholesterol, Dietary co-treated with Cholic Acid] results in increased negative regulation of superoxide dismutase activity, in Liver (PMID 25381951)
- [Coconut Oil co-treated with Cholesterol, Dietary co-treated with Cholic Acid] results in increased negative regulation of superoxide dismutase activity, in Heart (PMID 25381951)
- [Coconut Oil co-treated with Cholesterol, Dietary co-treated with Cholic Acid] results in increased negative regulation of superoxide dismutase activity, in Aorta (PMID 25381951)
- geraniol inhibits the reaction [[Coconut Oil co-treated with Cholesterol, Dietary co-treated with Cholic Acid] results in increased negative regulation of superoxide dismutase activity], in Liver (PMID 25381951)
- geraniol inhibits the reaction [[Coconut Oil co-treated with Cholesterol, Dietary co-treated with Cholic Acid] results in increased negative regulation of superoxide dismutase activity], in Heart (PMID 25381951)
- geraniol inhibits the reaction [[Coconut Oil co-treated with Cholesterol, Dietary co-treated with Cholic Acid] results in increased negative regulation of superoxide dismutase activity], in Aorta (PMID 25381951)
- [Coconut Oil co-treated with Cholesterol, Dietary co-treated with Cholic Acid] results in decreased phospholipid homeostasis, in Plasma (PMID 25218494, 26004525)
- [Coconut Oil co-treated with Cholesterol, Dietary co-treated with Cholic Acid] results in decreased phospholipid homeostasis, in Liver (PMID 25218494)
- [Coconut Oil co-treated with Cholesterol, Dietary co-treated with Cholic Acid] results in decreased phospholipid homeostasis, in Heart (PMID 25218494)
- [Coconut Oil co-treated with Cholesterol, Dietary co-treated with Cholic Acid] results in decreased phospholipid homeostasis, in Aorta (PMID 25218494)
- [[Coconut Oil co-treated with Cholesterol, Dietary co-treated with Cholic Acid] results in decreased phospholipid homeostasis] which results in increased abundance of Phospholipids, in Plasma (PMID 25218494, 26004525)
- [[Coconut Oil co-treated with Cholesterol, Dietary co-treated with Cholic Acid] results in decreased phospholipid homeostasis] which results in increased abundance of Phospholipids, in Liver (PMID 25218494)
- [[Coconut Oil co-treated with Cholesterol, Dietary co-treated with Cholic Acid] results in decreased phospholipid homeostasis] which results in increased abundance of Phospholipids, in Heart (PMID 25218494)
- [[Coconut Oil co-treated with Cholesterol, Dietary co-treated with Cholic Acid] results in decreased phospholipid homeostasis] which results in increased abundance of Phospholipids, in Aorta (PMID 25218494)
- geraniol inhibits the reaction [[Coconut Oil co-treated with Cholesterol, Dietary co-treated with Cholic Acid] results in decreased phospholipid homeostasis], in Plasma (PMID 25218494, 26004525)
- geraniol inhibits the reaction [[Coconut Oil co-treated with Cholesterol, Dietary co-treated with Cholic Acid] results in decreased phospholipid homeostasis], in Liver (PMID 25218494)
- geraniol inhibits the reaction [[Coconut Oil co-treated with Cholesterol, Dietary co-treated with Cholic Acid] results in decreased phospholipid homeostasis], in Heart (PMID 25218494)
- geraniol inhibits the reaction [[Coconut Oil co-treated with Cholesterol, Dietary co-treated with Cholic Acid] results in decreased phospholipid homeostasis], in Aorta (PMID 25218494)
- geraniol inhibits the reaction [[[Coconut Oil co-treated with Cholesterol, Dietary co-treated with Cholic Acid] results in decreased phospholipid homeostasis] which results in increased abundance of Phospholipids], in Plasma (PMID 25218494, 26004525)
- geraniol inhibits the reaction [[[Coconut Oil co-treated with Cholesterol, Dietary co-treated with Cholic Acid] results in decreased phospholipid homeostasis] which results in increased abundance of Phospholipids], in Liver (PMID 25218494)
- geraniol inhibits the reaction [[[Coconut Oil co-treated with Cholesterol, Dietary co-treated with Cholic Acid] results in decreased phospholipid homeostasis] which results in increased abundance of Phospholipids], in Heart (PMID 25218494)
- geraniol inhibits the reaction [[[Coconut Oil co-treated with Cholesterol, Dietary co-treated with Cholic Acid] results in decreased phospholipid homeostasis] which results in increased abundance of Phospholipids], in Aorta (PMID 25218494)
- [Coconut Oil co-treated with Cholesterol, Dietary co-treated with Cholic Acid] results in increased positive regulation of collagen biosynthetic process, in Liver (PMID 26004525)
- [Coconut Oil co-treated with Cholesterol, Dietary co-treated with Cholic Acid] results in increased positive regulation of collagen biosynthetic process, in Heart (PMID 26004525)
- [Coconut Oil co-treated with Cholesterol, Dietary co-treated with Cholic Acid] results in increased positive regulation of collagen biosynthetic process, in Aorta (PMID 26004525)
- geraniol inhibits the reaction [[Coconut Oil co-treated with Cholesterol, Dietary co-treated with Cholic Acid] results in increased positive regulation of collagen biosynthetic process], in Liver (PMID 26004525)
- geraniol inhibits the reaction [[Coconut Oil co-treated with Cholesterol, Dietary co-treated with Cholic Acid] results in increased positive regulation of collagen biosynthetic process], in Heart (PMID 26004525)
- geraniol inhibits the reaction [[Coconut Oil co-treated with Cholesterol, Dietary co-treated with Cholic Acid] results in increased positive regulation of collagen biosynthetic process], in Aorta (PMID 26004525)
- [Coconut Oil co-treated with Cholesterol, Dietary co-treated with Cholic Acid] results in increased positive regulation of eating behavior, in Liver (PMID 25218494)
- [Coconut Oil co-treated with Cholesterol, Dietary co-treated with Cholic Acid] results in increased positive regulation of I-kappaB kinase/NF-kappaB signaling, in Liver (PMID 26004525)
- [Coconut Oil co-treated with Cholesterol, Dietary co-treated with Cholic Acid] results in increased positive regulation of I-kappaB kinase/NF-kappaB signaling, in Heart (PMID 26004525)
- [Coconut Oil co-treated with Cholesterol, Dietary co-treated with Cholic Acid] results in increased positive regulation of I-kappaB kinase/NF-kappaB signaling, in Aorta (PMID 26004525)
- geraniol inhibits the reaction [[Coconut Oil co-treated with Cholesterol, Dietary co-treated with Cholic Acid] results in increased positive regulation of I-kappaB kinase/NF-kappaB signaling], in Liver (PMID 26004525)
- geraniol inhibits the reaction [[Coconut Oil co-treated with Cholesterol, Dietary co-treated with Cholic Acid] results in increased positive regulation of I-kappaB kinase/NF-kappaB signaling], in Heart (PMID 26004525)
- geraniol inhibits the reaction [[Coconut Oil co-treated with Cholesterol, Dietary co-treated with Cholic Acid] results in increased positive regulation of I-kappaB kinase/NF-kappaB signaling], in Aorta (PMID 26004525)
- [Coconut Oil co-treated with Cholesterol, Dietary co-treated with Cholic Acid] results in increased positive regulation of lipoprotein metabolic process, in Plasma (PMID 25218494)
- [[Coconut Oil co-treated with Cholesterol, Dietary co-treated with Cholic Acid] results in increased positive regulation of lipoprotein metabolic process] which results in decreased abundance of Cholesterol, HDL, in Plasma (PMID 25218494)
- [[Coconut Oil co-treated with Cholesterol, Dietary co-treated with Cholic Acid] results in increased positive regulation of lipoprotein metabolic process] which results in increased abundance of Cholesterol, LDL, in Plasma (PMID 25218494)
- [[Coconut Oil co-treated with Cholesterol, Dietary co-treated with Cholic Acid] results in increased positive regulation of lipoprotein metabolic process] which results in increased abundance of Cholesterol, VLDL, in Plasma (PMID 25218494)
- geraniol inhibits the reaction [[Coconut Oil co-treated with Cholesterol, Dietary co-treated with Cholic Acid] results in increased positive regulation of lipoprotein metabolic process], in Plasma (PMID 25218494)
- geraniol inhibits the reaction [[[Coconut Oil co-treated with Cholesterol, Dietary co-treated with Cholic Acid] results in increased positive regulation of lipoprotein metabolic process] which results in decreased abundance of Cholesterol, HDL], in Plasma (PMID 25218494)
- geraniol inhibits the reaction [[[Coconut Oil co-treated with Cholesterol, Dietary co-treated with Cholic Acid] results in increased positive regulation of lipoprotein metabolic process] which results in increased abundance of Cholesterol, LDL], in Plasma (PMID 25218494)
- geraniol inhibits the reaction [[[Coconut Oil co-treated with Cholesterol, Dietary co-treated with Cholic Acid] results in increased positive regulation of lipoprotein metabolic process] which results in increased abundance of Cholesterol, VLDL], in Plasma (PMID 25218494)
- [Coconut Oil co-treated with Cholesterol, Dietary co-treated with Cholic Acid] results in increased positive regulation of mast cell chemotaxis, in Aorta (PMID 26004525)
- geraniol inhibits the reaction [[Coconut Oil co-treated with Cholesterol, Dietary co-treated with Cholic Acid] results in increased positive regulation of mast cell chemotaxis], in Aorta (PMID 26004525)
- [Coconut Oil co-treated with Cholesterol, Dietary co-treated with Cholic Acid] results in increased positive regulation of organ growth, in Liver (PMID 25218494)
- [Coconut Oil co-treated with Cholesterol, Dietary co-treated with Cholic Acid] results in increased positive regulation of organ growth, in Heart (PMID 25218494)
- [Coconut Oil co-treated with Cholesterol, Dietary co-treated with Cholic Acid] results in increased positive regulation of organ growth, in Aorta (PMID 25218494)
- geraniol inhibits the reaction [[Coconut Oil co-treated with Cholesterol, Dietary co-treated with Cholic Acid] results in increased positive regulation of organ growth], in Liver (PMID 25218494)
- geraniol inhibits the reaction [[Coconut Oil co-treated with Cholesterol, Dietary co-treated with Cholic Acid] results in increased positive regulation of organ growth], in Heart (PMID 25218494)
- geraniol inhibits the reaction [[Coconut Oil co-treated with Cholesterol, Dietary co-treated with Cholic Acid] results in increased positive regulation of organ growth], in Aorta (PMID 25218494)
- [Coconut Oil co-treated with Cholesterol, Dietary co-treated with Cholic Acid] results in decreased triglyceride homeostasis, in Plasma (PMID 25218494, 25381951, 26004525)
- [Coconut Oil co-treated with Cholesterol, Dietary co-treated with Cholic Acid] results in decreased triglyceride homeostasis, in Liver (PMID 25218494)
- [Coconut Oil co-treated with Cholesterol, Dietary co-treated with Cholic Acid] results in decreased triglyceride homeostasis, in Heart (PMID 25218494)
- [Coconut Oil co-treated with Cholesterol, Dietary co-treated with Cholic Acid] results in decreased triglyceride homeostasis, in Aorta (PMID 25218494)
- [[Coconut Oil co-treated with Cholesterol, Dietary co-treated with Cholic Acid] results in decreased triglyceride homeostasis] which results in increased abundance of Triglycerides, in Plasma (PMID 25218494, 25381951, 26004525)
- [[Coconut Oil co-treated with Cholesterol, Dietary co-treated with Cholic Acid] results in decreased triglyceride homeostasis] which results in increased abundance of Triglycerides, in Liver (PMID 25218494)
- [[Coconut Oil co-treated with Cholesterol, Dietary co-treated with Cholic Acid] results in decreased triglyceride homeostasis] which results in increased abundance of Triglycerides, in Heart (PMID 25218494)
- [[Coconut Oil co-treated with Cholesterol, Dietary co-treated with Cholic Acid] results in decreased triglyceride homeostasis] which results in increased abundance of Triglycerides, in Aorta (PMID 25218494)
- geraniol inhibits the reaction [[Coconut Oil co-treated with Cholesterol, Dietary co-treated with Cholic Acid] results in decreased triglyceride homeostasis], in Plasma (PMID 25218494, 25381951, 26004525)
- geraniol inhibits the reaction [[Coconut Oil co-treated with Cholesterol, Dietary co-treated with Cholic Acid] results in decreased triglyceride homeostasis], in Liver (PMID 25218494)
- geraniol inhibits the reaction [[Coconut Oil co-treated with Cholesterol, Dietary co-treated with Cholic Acid] results in decreased triglyceride homeostasis], in Heart (PMID 25218494)
- geraniol inhibits the reaction [[Coconut Oil co-treated with Cholesterol, Dietary co-treated with Cholic Acid] results in decreased triglyceride homeostasis], in Aorta (PMID 25218494)
- geraniol inhibits the reaction [[[Coconut Oil co-treated with Cholesterol, Dietary co-treated with Cholic Acid] results in decreased triglyceride homeostasis] which results in increased abundance of Triglycerides], in Plasma (PMID 25218494, 25381951, 26004525)
- geraniol inhibits the reaction [[[Coconut Oil co-treated with Cholesterol, Dietary co-treated with Cholic Acid] results in decreased triglyceride homeostasis] which results in increased abundance of Triglycerides], in Liver (PMID 25218494)
- geraniol inhibits the reaction [[[Coconut Oil co-treated with Cholesterol, Dietary co-treated with Cholic Acid] results in decreased triglyceride homeostasis] which results in increased abundance of Triglycerides], in Heart (PMID 25218494)
- geraniol inhibits the reaction [[[Coconut Oil co-treated with Cholesterol, Dietary co-treated with Cholic Acid] results in decreased triglyceride homeostasis] which results in increased abundance of Triglycerides], in Aorta (PMID 25218494)
